Pathway figure: Pharmacological mechanisms of GP extract in the IRS1/PI3K/Akt signaling pathway
Paper: Network Pharmacology Analysis, Molecular Docking Integrated Experimental Verification Reveal the Mechanism of Gynostemma pentaphyllum in the Treatment of Type II Diabetes by Regulating the IRS1/PI3K/Akt Signaling Pathway. Songqin Yang, et al. Curr Issues Mol Biol. 2024 Jun;46(6). PMC11202160, F9
Candidate Homo sapiens genes, from OCR of the figure and alias matching: SERPINA4, IRS1, PIK3CA, SERPINB10, AKT1, AKT2, AKT3, PIK3R1, PIK3R2, ARHGEF7, CBFA2T2, PPP1R13B, PPP1R12C, FOXO1, FOXO3, FOXO4, FOXO6, NPC1, GNAS, GNAL, GSK3B, PCK2, G6PC1, G6PC2, G6PC3

Caption: The pharmacological mechanisms of GP extract in the IRS1/PI3K/Akt signaling pathway. GP balanced blood glucose through the PI3K/Akt/GSK-3β and PI3K/Akt/FoxO1 pathways. The red and green lines indicate inhibition and activation, respectively
